Organism: Methanothermobacter thermautotrophicus (strain ATCC 29096 / DSM 1053 / JCM 10044 / NBRC 100330 / Delta H) (Methanobacterium thermoautotrophicum)

Sub-pathway: GMP from XMP (L-Gln route)
Step 1 of 1: GMP synthase [glutamine-hydrolyzing] subunit A, gene guaAA (MTH_709), UniProt O26805, EC 6.3.5.2
  XMP + L-glutamine + ATP + H2O = GMP + L-glutamate + AMP + diphosphate + 2 H(+) [RHEA:11680]
  Function: Catalyzes the synthesis of GMP from XMP.
  Evidence for the pathway: by sequence model
Step 1 of 1: GMP synthase [glutamine-hydrolyzing] subunit B, gene guaAB (MTH_710), UniProt O26806, EC 6.3.5.2
  XMP + L-glutamine + ATP + H2O = GMP + L-glutamate + AMP + diphosphate + 2 H(+) [RHEA:11680]

Pathway: GMP biosynthesis (purine metabolism) in Methanothermobacter thermautotrophicus (strain ATCC 29096 / DSM 1053 / JCM 10044 / NBRC 100330 / Delta H) (Methanobacterium thermoautotrophicum).
